Regulated entity: LPAR2
Type: protein
Organism: Homo sapiens
Identifier: Q9HBW0
Protein name: Lysophosphatidic acid receptor 2

Curated causal relations that act on it:
- LIPH (Lipase member H) up-regulates LPAR2 by binding.
  Evidence (PMID 9525886; Homo sapiens, JURKAT cell): When overexpressed in jurkat t cells, the edg4 protein mediated lpa-induced activation of a serum response element reporter gene with lpa concentration dependence (ec50 of 10 nm) and specificity.
- lysophosphatidic acid (small molecule) up-regulates the activity of LPAR2 by chemical activation.
  Evidence (PMID 31160049; Homo sapiens, HEK-293A cell; Ligand-GPCR dataset): Here we systematically quantified ligand-induced interactions between 148 GPCRs and all 11 unique G alpha subunit C-termini. For each receptor, we probed chimeric G alpha subunit activation via a transforming growth factor-alpha (TGF alpha) shedding response in HEK293 cells lacking endogenous Gq/11- and G12/13- signaling.   We defined positive coupling if any member of the subfamily scored LogRAi ≥ -1 and negative coupling if all of the members scored LogRAi < -1 (Figure 3A-B). ROC analysis gives AUC = 0.78 (Figure S4A) when considering high-confidence known coupling data and suggested a threshold of LogRAi ≥ -1.0 for defining true couplings.   The score associated to this interaction has a LogRAi ≥ -1.0.
- lysophosphatidic acids (small molecule) up-regulates LPAR2 by chemical activation.
  Evidence (PMID 8276865; Homo sapiens): Lpa activates its own g protein-coupled receptor(s) leading to stimulation of phospholipase c and inhibition of adenylate cyclase.
- 3-[({4-[4-({[1-(2-chlorophenyl)ethoxy]carbonyl}amino)-3-methyl-1,2-oxazol-5-yl]phenyl}methyl)sulfanyl]propanoic acid (chemical) down-regulates LPAR2 by chemical inhibition.
  Evidence (Other; Homo sapiens; Selleck)